DCTN6 (Homo sapiens): relations recorded in Comparative Toxicogenomics Database

DCTN6 is affected by 2-methylcholine [PMID 21179406]; 4,4'-sulfonyldiphenol [PMID 31601247]; Arsenic [PMID 25304211]; aristolochic acid A [PMID 33212167]; bisphenol A [PMID 31601247]; cadmium atom [PMID 24376830]; cyclosporin A [PMID 25562108]; dicrotophos [PMID 28302478]; doxorubicin [PMID 29803840]; hydrogen peroxide [PMID 21179406]; potassium chromate [PMID 22714537]; rotenone [PMID 33512557]; testosterone [PMID 33359661]; trichostatin A [PMID 28542535]; valproic acid [PMID 23179753, 25979313, 29154799].